Electron transport complex subunit RsxD (rsxD, b1630, UniProt P76182)

Organism: Escherichia coli K-12 MG1655
EC: 7.-.-.-
General function: transport
Specific function: Part of a membrane complex involved in electron transport. Required to maintain the reduced state of SoxR.

Gene Ontology
Function: electron transport chain; integral component of membrane; plasma membrane; transport